# FBXO32
Organism: Homo sapiens
Identifier: Q969P5
Protein name: F-box only protein 32

Regulation collected from pathway and interaction resources:
1. MYOG (Myogenin) inhibits FBXO32 [SIGNOR; PMID 19631210]
2. Signalling regulators without a cited paper, each activates FBXO32: FOXO3, MSTN [Wang]
3. Signalling regulators without a cited paper, each inhibits FBXO32: POU2F1 [Wang]
4. FOXO3 (Forkhead box protein O3) induces transcription of FBXO32 [ARACNe-GTEx, DoRothEA-A, ExTRI, GEREDB, HTRI, HTRIdb, KEGG, SIGNOR, DoRothEA confidence A; PMID 15109499, 15781459, 17053067, 18226221, 18644837, 21798082]
5. FOXO1 (Forkhead box protein O1) induces transcription of FBXO32 [GEREDB, SIGNOR; PMID 15109499, 15125842, 17540700, 20079455, 21798082]
6. EZH2 (Histone-lysine N-methyltransferase EZH2) represses transcription of FBXO32 [ExTRI, NTNU.Curated, TRRUST; PMID 21546904, 24213577]
7. FOXO4 (Forkhead box protein O4) induces transcription of FBXO32 [SIGNOR, TFactS; PMID 18701653, 21798082]
8. AR (Androgen receptor) regulates transcription of FBXO32 [HTRIdb; PMID 20610535]
9. E2F4 (Transcription factor E2F4) regulates transcription of FBXO32 [HTRIdb; PMID 17531812]
10. FOXO6 (Forkhead box protein O6) induces transcription of FBXO32 [KEGG, SIGNOR; PMID 21798082]
11. FOXP3 (Forkhead box protein P3) regulates transcription of FBXO32 [HTRIdb; PMID 20554955]
12. SMAD4 (SMAD family member 4) induces transcription of FBXO32 [TRRUST, DoRothEA confidence D; PMID 20065949]
13. STAT3 (Signal transducer and activator of transcription 3) induces transcription of FBXO32 [SIGNOR; PMID 22669242]
14. TP63 (Tumor protein 63) induces transcription of FBXO32 [HTRI, HTRIdb, DoRothEA confidence D; PMID 17521434]
15. TP73 (Tumor protein p73) regulates transcription of FBXO32 [HTRIdb; PMID 21245298]
16. hsa-miR-608 targets the mRNA of FBXO32 [miRTarBase; PMID 23796562]
17. Binding partners, no direction known: EIF3F [BioGRID, DOMINO, HINT, IntAct, Lit-BM-17, SPIKE; PMID 19073596, 18354498]; SKP1 [BioGRID, HINT, HPRD, Lit-BM-17, SPIKE; PMID 11717410, 23414517, 16189514]

Intercellular roles and location: intracellular